Valine, leucine and isoleucine degradation in Zymomonas mobilis
Subsystem of Zymomonas mobilis ZM4 (BioModels BIOMD0000001088), a genome-scale metabolic model of Zymomonas mobilis. It holds 4 reactions and 3 genes.
The model assigns no subsystems; reactions are grouped by the KEGG pathway of their KEGG reaction, so a group may be only a fragment of its pathway.

1. dihydrolipoamide dehydrogenase, EC 1.8.1.4
   NAD+; NAD; Nicotinamide adenine dinucleotide; DPN; Diphosphopyridine nucleotide; Nadide; beta-NAD+ + Enzyme N6-(dihydrolipoyl)lysine ⇌ NADH; DPNH; Reduced nicotinamide adenine dinucleotide + H+;Hydron + Enzyme N6-(lipoyl)lysine; Lipoamide-E  (cytoplasm)
   Genes: P50970

2. branched-chain amino acid aminotransferase, EC 2.6.1.42
   L-Glutamate; L-Glutamic acid; L-Glutaminic acid; Glutamate + (S)-3-Methyl-2-oxopentanoic acid; (S)-3-Methyl-2-oxopentanoate; (3S)-3-Methyl-2-oxopentanoic acid; (3S)-3-Methyl-2-oxopentanoate ⇌ 2-Oxoglutarate; Oxoglutaric acid; 2-Ketoglutaric acid; alpha-Ketoglutaric acid + L-Isoleucine; 2-Amino-3-methylvaleric acid  (cytoplasm)
   Genes: Q5NP23 or Q5NRB5

3. branched-chain amino acid aminotransferase, EC 2.6.1.42
   L-Glutamate; L-Glutamic acid; L-Glutaminic acid; Glutamate + 3-Methyl-2-oxobutanoic acid; 3-Methyl-2-oxobutyric acid; 3-Methyl-2-oxobutanoate; 2-Oxo-3-methylbutanoate; 2-Oxoisovalerate; 2-Oxoisopentanoate; alpha-Ketovaline; 2-Ketovaline; 2-Keto-3-methylbutyric acid ⇌ 2-Oxoglutarate; Oxoglutaric acid; 2-Ketoglutaric acid; alpha-Ketoglutaric acid + L-Valine; 2-Amino-3-methylbutyric acid  (cytoplasm)
   Genes: Q5NP23 or Q5NRB5

4. branched-chain amino acid aminotransferase, EC 2.6.1.42
   L-Glutamate; L-Glutamic acid; L-Glutaminic acid; Glutamate + 4-Methyl-2-oxopentanoate; 2-Oxoisocaproate ⇌ 2-Oxoglutarate; Oxoglutaric acid; 2-Ketoglutaric acid; alpha-Ketoglutaric acid + L-Leucine; 2-Amino-4-methylvaleric acid; (2S)-alpha-2-Amino-4-methylvaleric acid; (2S)-alpha-Leucine  (cytoplasm)
   Genes: Q5NP23 or Q5NRB5